Ligand: HNF4α inhibitor
Type: synthetic organic

Targets:
Hepatocyte nuclear factor-4-α [HNF4A] (agonist, selective; pEC50 8.2; human)
Hepatocyte nuclear factor-4-γ [HNF4G] (agonist; pEC50 7.8; human; PMID 40336482)